1-methylpyrrolidine-2-acetyl-CoA (cpd25830) in ModelSEED biochemistry

formula C28H44N8O17P3S, charge -3, mass 892.0; SMILES C[NH+]1CCCC1CC(=O)SCCNC(=O)CCNC(=O)[C@H](O)C(C)(C)COP(=O)([O-])OP(=O)([O-])OC[C@H]1O[C@@H](n2cnc3c(N)ncnc32)[C@H](O)[C@@H]1OP(=O)([O-])[O-]; InChIKey ISMXOVVYLAOVER-FPVIQYCMSA-K

MetaCyc CPD-9771

Formed in:
- Acetyl-CoA + 1-Methylpyrrolinium => 1-methylpyrrolidine-2-acetyl-CoA (rxn25435)
Consumed in:
- Acetyl-CoA + 1-methylpyrrolidine-2-acetyl-CoA <=> CoA + 4-(1-methyl-2-pyrrolidinyl)-3-oxobutanoyl-CoA (rxn25436)